Organism: Pseudomonas syringae pv. tomato (strain ATCC BAA-871 / DC3000)

Sub-pathway: AMP from IMP
Step 1 of 2: Adenylosuccinate synthetase, gene purA (PSPTO_4937), UniProt Q87VJ9, EC 6.3.4.4
  IMP + L-aspartate + GTP = N(6)-(1,2-dicarboxyethyl)-AMP + GDP + phosphate + 2 H(+) [RHEA:15753]
  Cofactors: Mg(2+)
  Location: Cytoplasm
  Evidence for the pathway: by sequence model

Pathway: AMP biosynthesis via de novo pathway (purine metabolism) in Pseudomonas syringae pv. tomato (strain ATCC BAA-871 / DC3000).
